MNXR202504: reaction in the MetaNetX namespace

Reaction: glutathione disulfide + a hydroxy-1,2-diacyl-glycero-3-phosphocholine + H2O = a hydroperoxy-1,2-diacyl-glycero-3-phosphocholine + 2 glutathione
Mass and charge balanced.

The same reaction in each source database:
- Rhea 76731: a hydroperoxy-1,2-diacyl-glycero-3-phosphocholine + 2 glutathione = a hydroxy-1,2-diacyl-glycero-3-phosphocholine + glutathione disulfide + H2O
